# Dienochlor
KEGG compound C18446

Properties
* Formula: C10Cl10
* Exact mass: 469.6885
* Mol weight: 474.637

Classification
* Pesticides > Pesticides > Insecticides > Acaricides

Cross-references
* CAS: 2227-17-0
* PubChem: 124489120
* ChEBI: 81753
